Relations of Homo sapiens ANLN in Comparative Toxicogenomics Database, through Pathway Commons
Gene-to-gene relations here were derived automatically, often by joining two papers through a shared chemical. They need not mean that one gene acts on the other.

ANLN has its expression controlled by ESR1 [PMID 18310284]; ESR2 [PMID 18310284]; TP53 [PMID 15016801, 17982676, 19946333].
ANLN has its state changed by AQP7 [PMID 11972053, 32406909]; AQP9 [PMID 11972053, 19341753, 32406909]; AS3MT [PMID 28537708, 32406909]; CTSL [PMID 23968587, 32406909]; GSTO1 [PMID 16930657, 32406909]; OGA; PNP [PMID 12928150, 19248796, 32406909]; SLCO1B1 [PMID 16479312, 32406909].
ANLN is affected by 17beta-estradiol [PMID 18310284, 19167446, 25210133, 27026707]; 2-methylcholine [PMID 21179406]; 2-palmitoylglycerol [PMID 37199045]; 3,4-dichloroaniline [PMID 24172598]; 5-fluorouracil [PMID 17982676]; CGP 52608 [PMID 28238834]; Copper [PMID 20971185]; Dasatinib [PMID 20579391]; Enterolactone [PMID 19167446]; FR900359 [PMID 37730182]; MeIQx [PMID 20816883]; N-Nitrosopyrrolidine [PMID 32234424]; N-benzyloxycarbonyl-L-leucyl-L-leucyl-L-leucinal [PMID 25566086, 31806706]; Resveratrol [PMID 15767336, 19167446]; T-2 toxin [PMID 31299295, 34581912]; aflatoxin B1 [PMID 20106945]; antimycin A [PMID 33512557]; aristolochic acid A [PMID 33212167]; arsenite(3-) [PMID 32406909]; azathioprine [PMID 22623647]; benzene [PMID 21843810]; benzo[a]pyrene [PMID 19770486, 20064835, 21632981, 32717239]; benzo[a]pyrene diol epoxide I [PMID 19150397, 20018196, 20382639]; bis(2-chloroethyl) sulfide [PMID 25102026]; bisphenol A [PMID 26063408, 29275510, 30816183, 30903817, 31601247].
ANLN is affected by cadmium atom [PMID 21120746]; caffeine [PMID 35688186]; calcitriol [PMID 21592394]; cisplatin [PMID 27392435]; cobalt dichloride [PMID 19320972]; copper(II) sulfate [PMID 19549813]; coumarin [PMID 35688186]; coumestrol [PMID 18310284, 19167446]; cyclosporin A [PMID 19159671, 20106945, 21632981, 25562108]; deguelin [PMID 33512557]; deoxynivalenol [PMID 31863870]; diallyl trisulfide [PMID 34995734]; dicrotophos [PMID 28302478]; dioxygen [PMID 26516004]; disodium selenite [PMID 24383545]; diuron [PMID 24172598]; doxorubicin [PMID 29803840, 30031762]; enzyme inhibitor [PMID 23301498]; folic acid [PMID 24657277]; formaldehyde [PMID 23649840]; hexadecanoic acid [PMID 28073184]; hydrogen peroxide [PMID 20044591]; ivermectin [PMID 32959892]; lucanthone [PMID 21148553]; methotrexate [PMID 24657277].
ANLN is affected by methyl methanesulfonate [PMID 23649840, 26011545]; ochratoxin A [PMID 30559759]; palbociclib [PMID 22869556]; paracetamol [PMID 22230336, 29067470]; perfluorononanoic acid [PMID 32588087]; perfluorooctanoic acid [PMID 36326898]; phytoestrogen [PMID 18310284]; picoxystrobin [PMID 33512557]; progesterone [PMID 21795739, 23018184]; propanal [PMID 26079696]; pyrimidifen [PMID 33512557]; quercetin [PMID 21632981, 35688186]; rotenone [PMID 33512557]; silicon dioxide [PMID 23806026]; sodium arsenite [PMID 29301061]; sunitinib [PMID 31533062]; tebufenpyrad [PMID 33512557]; testosterone [PMID 21592394]; troglitazone [PMID 19140230]; valproic acid [PMID 23179753]; zoledronic acid [PMID 24714768].
ANLN is in a complex with G3BP1; RORA.